Text mining of the figure suggests these Homo sapiens genes: POR, ALAD, HMBS, UROS, UROD, CPOX, PPOX

Caption: Key steps of the tetrapyrrole biosynthesis pathway in plastids including the structures of some representative moieties. Enzymatic steps in this biosynthetic pathway, starting from glutamate, are represented by arrows with the names of the enzymes indicated in bold. Only the names and structures of tetrapyrroles mentioned in the text are shown. Abbreviations of the enzyme names are as follows: glutamyl-tRNA synthase (GluRS), glutamyl-tRNA reductase (GluTR), glutamate-1-semialdehyde aminotransferase (GSAT), 5-aminolevulinate dehydratase (ALAD), porphobilinogen deaminase (HMBS), uroporphyrinogen III synthase (UROS), uroporphyrinogen III decarboxylase (UROD), coproporphyrinogen oxidase (CPOX), protoporphyrinogen oxidase (PPOX), sirohydrochlorin ferrochelatase (SirB), ferrochelatase (FC), haem oxygenase (HO), phytochromobilin synthase (PS), Mg-protoporphyrin IX chelatase (MgCh), Mg-protoporphyrin IX methyltransferase (CHLM), Mg-Protoporphyrin IX monomethylester cyclase (Cyclase), protochlorophyllide oxidoreductase (POR), C8-vinyl-reductase (DVR), chlorophyll a synthase (CHLG), chlorophyll a oxygenase (CAO).
Paper: Is there a role for tau glutathione transferases in tetrapyrrole metabolism and retrograde signalling in plants?. Elodie Sylvestre-Gonon, et al. Philos Trans R Soc Lond B Biol Sci. 2020 Jun 22;375(1801):20190404. PMC7209958, F1
Pathway figure: Is there a role for tau glutathione transferases in tetrapyrrole metabolism and retrograde signalling in plants?
